MNXR187283: glucose-1-phospho-D-mannosylglycoprotein phosphodiesterase

Reaction: alpha-D-glucose 1-phosphate + b-D-mannosyl-R = a 6-(D-glucose-1-phospho)-D-mannosyl-[protein] + H2O
Mass and charge balanced.
Compounds:
- alpha-D-glucose 1-phosphate (MNXM1364214; chebi:58601), C6H11O9P, charge -2, SMILES O=P([O-])([O-])O[C@H]1O[C@H](CO)[C@@H](O)[C@H](O)[C@H]1O
- b-D-mannosyl-R (MNXM491699; seedM:cpd28377), C9H15NO7*3, charge 1, SMILES [*][NH2+][C@H](C([*])=O)C([*])O[C@@H]1O[C@H](CO)[C@@H](O)[C@H](O)[C@@H]1O
- a 6-(D-glucose-1-phospho)-D-mannosyl-[protein] (MNXM736163; metacycM:CPD-8559), C15H24NO15P*3, charge -1, SMILES [*]N[C@H](C([*])=O)C([*])O[C@@H]1O[C@H](COP(=O)([O-])O[C@@H]2O[C@H](CO)[C@@H](O)[C@H](O)[C@H]2O)[C@@H](O)[C@H](O)[C@@H]1O
- H2O (WATER; mnx:WATER), H2O, charge 0, SMILES [H]O[H]
EC numbers: 3.1.4.51 (glucose-1-phospho-D-mannosylglycoprotein phosphodiesterase)

The same reaction in each source database:
- ModelSEED rxn47135: H2O + Glycoprotein 6-(D-glucose-1-phospho)-D-mannose = H+ + Glucose-1-phosphate + b-D-mannosyl-R
